Acrylamide promoted cell apoptosis via the miR-27a-5p-Btf3-ATM-p53 signaling pathway, adapted from Zhang et al
The role of microRNAs in acrylamide toxicity. Mina Homayoonfal, et al. Front Nutr. 2024;11(NA). PMC10917983, F3

Acrylamide promoted cell apoptosis via the miR-27a-5p-Btf3-ATM-p53 signaling pathway, adapted from Zhang et al. (76)

Text mining of the figure suggests these Homo sapiens genes: BTF3, ATM, PARP1, BAX, NDUFS8
